MNXR199062: reaction in the MetaNetX namespace

Reaction: 9-Hydroxy-4-methoxypsoralen (MNXM118688) = bergapten (MNXM4481)
Not balanced or not checked.
Compounds:
- 9-Hydroxy-4-methoxypsoralen (MNXM118688; chebi:174187), C12H8O5, charge 0, SMILES COC1=C2C=CC(=O)OC2=C(O)C2=C1C=CO2
- bergapten (MNXM4481; chebi:18293), C12H8O4, charge 0, SMILES COC1=C2C=COC2=CC2=C1C=CC(=O)O2

The same reaction in each source database:
- KEGG R12891: Bergapten <=> 8-Hydroxybergapten
